Cyclophosphamide
organism not stated, Comparative Toxicogenomics Database, MeSH D003520

Interactions in context:
- ALDH1A1 protein affects the susceptibility to Cyclophosphamide (PMID 25641190)
- ALDH3A1 protein affects the susceptibility to Cyclophosphamide (PMID 25641190)
- CYP2B1 protein affects the chemical synthesis of Cyclophosphamide (PMID 15936245)
- CYP2B1 protein affects the hydroxylation of Cyclophosphamide (PMID 16543915)
- CYP2B1 protein results in increased hydroxylation of and results in increased susceptibility to Cyclophosphamide (PMID 15919850)
- CYP2B1 results in increased metabolism of Cyclophosphamide (PMID 10026857)
- CYP2B6 protein results in increased hydroxylation of and results in increased susceptibility to Cyclophosphamide (PMID 15919850)
- CYP2B6 results in increased metabolism of Cyclophosphamide (PMID 12571232)
- CYP2C9 affects the activity of Cyclophosphamide (PMID 16475710)
- CYP3A5 results in increased activity of Cyclophosphamide (PMID 8717162)
- Cyclophosphamide results in increased phosphorylation of and results in increased activity of MAPK1 protein (PMID 19638304)
- Cyclophosphamide results in increased phosphorylation of and results in increased activity of MAPK3 protein (PMID 19638304)
